A compound

Properties
  Formula: C6H6O2
  Exact mass: 110.0368
  Mol weight: 110.11

Reactions
  Oxygen + 4 this compound <=> 4 Semiquinone + 2 H2O (R00083, EC 1.10.3.2)

Name of this compound: Benzenediol
KEGG compound C01785

Comment
  Generic compound in reaction hierarchy
  Including Catechol, Hydroquinone and their related compounds

Cross-references
  CAS: 12385-08-9
  PubChem: 4915
  ChEBI: 17701 18135
  PDB-CCD: CAQ[PDBj]
  NIKKAJI: J2.921A
